Organism: Arabidopsis thaliana
Source: PlantGSEA

Genes (295):
A/N-InvB, AAPT1, ABCB1, ABCC12, ABCG19, ABIL1, ACS11, AFP3, AIL6, AIR3, AKN2, AOS, APR1, APT2, ARF16, ARF8, ARR3, ARR6, ARR7, AT1G06000, AT1G08230, AT1G14580, AT1G14820, AT1G16750, AT1G21050,
AT1G22040, AT1G23205, AT1G28530, AT1G32190, AT1G35350, AT1G36940, AT1G48750, AT1G49030, AT1G50060, AT1G52100, AT1G52190, AT1G54200, AT1G54890, AT1G56680, AT1G59960, AT1G63720, AT1G66890, AT1G69160, AT1G72180, AT1G72900, AT1G72940, AT1G73480, AT1G73620, AT1G75460, AT1G75580,
AT1G76240, AT1G79630, AT1G80130, AT2G03750, AT2G05790, AT2G20515, AT2G25450, AT2G25980, AT2G33710, AT2G36970, AT2G37030, AT2G39210, AT2G41250, AT2G41380, AT2G42950, AT2G46600, AT2G46930, AT3G04010, AT3G04320, AT3G05500, AT3G08640, AT3G11110, AT3G12870, AT3G13510, AT3G13980,
AT3G14560, AT3G15240, AT3G15680, AT3G23080, AT3G23170, AT3G23550, AT3G27950, AT3G44450, AT3G44610, AT3G47560, AT3G47800, AT3G48970, AT3G49160, AT3G51290, AT3G51450, AT3G52870, AT3G55960, AT3G57010, AT3G57880, AT3G60690, AT3G62280, AT3G62550, AT4G01870, AT4G02800, AT4G02850,
AT4G22470, AT4G24790, AT4G25780, AT4G28240, AT4G29070, AT4G32290, AT4G32870, AT4G33670, AT4G33700, AT4G37550, AT4G37560, AT5G01740, AT5G02540, AT5G05880, AT5G08565, AT5G10290, AT5G12050, AT5G15740, AT5G17700, AT5G19440, AT5G20950, AT5G22270, AT5G22580, AT5G24070, AT5G24210,
AT5G35940, AT5G38930, AT5G43870, AT5G44400, AT5G47380, AT5G49100, AT5G51830, AT5G56980, AT5G57785, AT5G59400, AT5G60760, AT5G62900, AT5G66080, AT5G66590, ATGSTF13, ATH1, ATSBT5.2, BBX27, BEH1, BEH2, BGLU44, BLH6, BR6OX2, BRG3, BRH1,
BRI1, BS1, BTI3, CAD1, CAX7, CDF1, CIPK20, CLE2, CM1, CPD, CRK3, CuAO1, CVL1, CXE12, CYCD3;3, CYP710A2, CYP735A2, CYP78A6, CYP79B2, CYP81H1, CYP83A1, CYP89A2, CYP90D1, DFL1, DWF4,
ELF5A-3, ELI3-1, ENP, EXL2, EXL4, EXPA9, FAD3, FAR1, FBA5, FBP7, FC2, FLS2, GATA2, GBSS1, GH3.17, GPRI1, GSTU20, GSTU25, GulLO5, HAT1, HAT3, HB2, HB5, HB52, HCF243,
HGL1, HL, HMGS, HOL2, HSFB4, HSL1, HTA7, IAA7, IAGLU, IBH1, IDD5, IPMI1, IPMI2, IRT3, JAZ3, KT1, KT2/3, KUP6, LAX3, LBD39, LPLAT2, LSH4, LSH6, LTP6, MAM1,
MIPS1, MPK18, MTP11, MYB13, MYB34, MYB55, MYBL2, NAC047, NAC083, NAC102, NIA1, NIC3, NIR1, NPC6, NRT1.7, NUDX15, OBP4, OFP18, OPT3, ORG1, P1R1, PAP1, PAP3, PDS1, PGIP1,
PHOT1, PHT1;4, PHYE, PIN3, PIN4, PIN7, PME1, Prx37, PUB25, RALF23, RD26, ROT3, SAUR36, SD1-13, SDD1, SEH, SIR, SKP2A, SMO2-1, SMO2-2, SOB3, SOT12, SOT17, SOT18, ST2A,
STZ, SWEET1, THI2.2, TT5, UBC18, UCNL, UGT73B4, UGT74B1, UGT78D1, UNE11, VTC5, WAK1, WAT1, WES1, WRKY40, XTH24, XYL1, YSL7, ZFP6, ZIF1

Gene set: NEMHAUSER_BL_IAA-AUXIN-TREATMENT_DN
Down-regulated by Fold-change of BL  following exposure to BL or IAA (auxin) treatment (Table 2 PubmedID:15328536)
Collection: Literature
